One subsystem of Ecoli-GEM, a genome-scale metabolic model of Escherichia coli str. K-12 substr. MG1655: 10 reactions and 37 genes.

- Acetate + ATP ⇌ Acetyl phosphate + ADP in the cytosol. Acetate kinase (EC 2.7.2.15, 2.7.2.1), encoded by ackA or purT or tdcD.
- Acetyl-CoA + Phosphate ⇌ Acetyl phosphate + CoA in the cytosol. Phosphotransacetylase (EC 2.3.1.8), encoded by pta or eutD.
- Acetate + ATP + CoA → Acetyl-CoA + AMP + Diphosphate in the cytosol. Acetyl-CoA synthetase (EC 6.2.1.1), encoded by acs.
- Acetaldehyde + CoA + NAD+ ⇌ Acetyl-CoA + H+ + NADH in the cytosol. Acetaldehyde dehydrogenase (acetylating) (EC 1.2.1.10), encoded by mhpF or adhE.
- CoA + 2 Flavodoxin semi oxidized + Pyruvate ⇌ Acetyl-CoA + CO2 + 2 Flavodoxin reduced + H+ in the cytosol. Pyruvate synthase, encoded by (ydbK and fldA) or (ydbK and fldB).
- Ethanol + NAD+ ⇌ Acetaldehyde + H+ + NADH in the cytosol. Alcohol dehydrogenase (ethanol) (EC 1.1.1.71, 1.1.1.1), encoded by adhE or adhP.
- D-Lactate + NAD+ ⇌ H+ + NADH + Pyruvate in the cytosol. D-lactate dehydrogenase (EC 1.1.1.28), encoded by ldhA.
- CoA + Pyruvate → Acetyl-CoA + Formate in the cytosol. Pyruvate formate lyase (EC 2.3.1.54), encoded by (pflA and pflB) or (pflA and tdcE) or (pflD and pflC) or (pflA and pflB and grcA).
- Formate + H+ → CO2 + Hydrogen in the cytosol. Formate-hydrogen lyase, encoded by (fdhF and hyfI and hyfG and hyfE and hyfB and hyfC and hyfF and hyfJ and hyfH and hyfD and hyfA) or (fdhF and hycD and hycC and hycB and hycF and hycE and hycG). Closed in the default model.
- H+ + Oxaloacetate → CO2 + Pyruvate in the cytosol. Oxaloacetate decarboxylase (EC 4.1.1.3, 1.1.1.38, 1.1.1.40), encoded by eda.

Subsystem: Pyruvate Metabolism